Appetite Depressants
organism not stated, Comparative Toxicogenomics Database, MeSH D001067

Effects on cell and tissue processes:
- Appetite Depressants affects regulation of monoatomic ion transmembrane transporter activity, in Pulmonary Artery, Myocytes, Smooth Muscle (PMID 16129789)
- Appetite Depressants promotes the reaction [Oxygen deficiency results in increased vasoconstriction], in Lung, Blood Vessels (PMID 16129789)
